MNXR184168: N-terminal methionine N(alpha)-acetyltransferase NatE

Reaction: acetyl-CoA (MNXM1104266) + N-terminal L-methionyl-L-lysine residue (MNXM163489) = CoA (MNXM727276)
Not balanced or not checked.
Compounds:
- acetyl-CoA (MNXM1104266; chebi:57288), C23H34N7O17P3S, charge -4, SMILES CC(=O)SCCNC(=O)CCNC(=O)[C@H](O)C(C)(C)COP(=O)([O-])OP(=O)([O-])OC[C@H]1O[C@@H](N2C=NC3=C2N=CN=C3N)[C@H](O)[C@@H]1OP(=O)([O-])[O-]
- N-terminal L-methionyl-L-lysine residue (MNXM163489; chebi:133407), C11H24N3O2S*, charge 2, SMILES [*]C(=O)[C@H](CCCC[NH3+])NC(=O)[C@@H]([NH3+])CCSC
- CoA (MNXM727276; chebi:57287), C21H32N7O16P3S, charge -4, SMILES CC(C)(COP(=O)([O-])OP(=O)([O-])OC[C@H]1O[C@@H](N2C=NC3=C2N=CN=C3N)[C@H](O)[C@@H]1OP(=O)([O-])[O-])[C@@H](O)C(=O)NCCC(=O)NCCS
EC numbers: 2.3.1.258 (N-terminal methionine N(alpha)-acetyltransferase NatE)

The same reaction in each source database:
- ModelSEED rxn41655: Acetyl-CoA + L-methionyl-L-lysyl-Protein = CoA + H+
